Organism: Escherichia coli
Category: Metabolite Pathway / Metabolic

## Reactions and transport
1. Water + Oxalacetic acid + Acetyl-CoA => Coenzyme A + Citric acid + Hydrogen Ion; catalyst: citrate synthase (gltA)
2. Citric acid => Water + cis-Aconitic acid; catalyst: Citrate hydro-lyase (acnB), Citrate hydro-lyase (cis-aconitate-forming) (acnA); EC 4.2.1.3
3. cis-Aconitic acid + Water => D-threo-Isocitric acid; catalyst: Citrate hydro-lyase (cis-aconitate-forming) (acnA), Citrate hydro-lyase (acnB)
4. NADP + D-threo-Isocitric acid => Oxoglutaric acid + Carbon dioxide + NADPH; catalyst: citrate dehydrogenase (icd); EC 1.1.1.42
5. Coenzyme A + Oxoglutaric acid + NAD => NADH + Succinyl-CoA + Carbon dioxide; catalyst: 2-oxoglutarate dehydrogenase (lpd, sucB, sucA); EC 1.2.4.2
6. Adenosine diphosphate + Succinyl-CoA + Phosphate => Coenzyme A + Succinic acid + Adenosine triphosphate; catalyst: succinyl-CoA synthetase (sucD, sucC); EC 6.2.1.5
7. Succinic acid + Ubiquinone-9 => Fumaric acid + Ubiquinol-9; catalyst: succinate:quinone oxidoreductase (sdhA, sdhB, sdhD, sdhC)
8. Water + Fumaric acid => L-Malic acid; catalyst: fumarase hydratase (fumC, fumB, fumA); EC 4.2.1.2
9. L-Malic acid + NAD => NADH + Hydrogen Ion + Oxalacetic acid; catalyst: malate dehydrogenase (mdh); EC 1.1.1.37
10. Quinone + L-Malic acid => Oxalacetic acid + Hydroquinone; catalyst: Malate:quinone oxidoreductase (mqo)

## Linked pathways
ornithine metabolism (SMP00813); glycolysis and pyruvate dehydrogenase (SMP00807); Aspartate metabolism (SMP00809)

## Proteins
Aconitate hydratase 1 (acnA, P25516); lipoamide dehydrogenase (lpd, P0A9P0); succinate dehydrogenase, FeS subunit (sdhB, P07014); Fumarate hydratase class I, anaerobic (fumB, P14407); succinate:quinone oxidoreductase, FAD binding protein (sdhA, P0AC41); succinate dehydrogenase fumarate reductase, membrane anchor subunit (sdhD, P0AC44); succinate dehydrogenase (sdhC, P69054); Dihydrolipoyllysine-residue succinyltransferase component of 2-oxoglutarate dehydrogenase complex (sucB, P0AFG6); 2-oxoglutarate dehydrogenase E1 component (sucA, P0AFG3); Succinyl-CoA ligase [ADP-forming] subunit alpha (sucD, P0AGE9); Succinyl-CoA ligase [ADP-forming] subunit beta (sucC, P0A836); Fumarate hydratase class I, aerobic (fumA, P0AC33); Isocitrate dehydrogenase [NADP] (icd, P08200); Fumarate hydratase class II (fumC, P05042); Malate:quinone oxidoreductase (mqo, P33940); Citrate synthase monomer (gltA, P0ABH7); Malate dehydrogenase (mdh, P61889); Aconitate hydratase 2 (acnB, P36683)

## Metabolites
Acetyl-CoA; Adenosine diphosphate; Adenosine triphosphate; Carbon dioxide; Citric acid; Coenzyme A; D-threo-Isocitric acid; Fumaric acid; Hydrogen Ion; Hydroquinone; L-Malic acid; NAD; NADH; NADP; NADPH; Oxalacetic acid; Oxoglutaric acid; Phosphate; Quinone; Succinic acid; Succinyl-CoA; Ubiquinol-9; Ubiquinone-9; Water; cis-Aconitic acid

## Description
The citric acid cycle (also named tricarboxylic acid (TCA) cycle or the Krebs cycle), is a collection of 9 enzyme-catalyzed chemical reactions that occur in all living cells undergoing aerobic respiration. The citric acid cycle itself was officially identified in 1937 by Hans Adolf Krebs, who received the Nobel Prize for this discovery in 1953. In eukaryotes, the citric acid cycle occurs in the mitochondria. In prokaryotes, the TCA cycle occurs in the cytoplasm. The TCA cycle starts with acetyl-CoA, which is the “fuel†for the entire cycle. This important molecule comes from the breakdown of glycogen (a stored form of glucose), fats, and many amino acids. At beginning, acetyl-CoA first transfers its 2-carbon acetyl group to the 4-carbon acceptor compound called oxaloacetate to form the 6-carbon compound (citrate) for which the cycle is named. The resulting citrate will have numbers of chemical transformations, whereby it loses one carboxyl group (leading to the 5-carbon compound called alpha-ketoglutarate) and then a second carboxyl group (leading to the 4-carbon compound called succinate). Succinate molecule is further oxidized to fumarate, then malate and finally oxaloacetate. The regeneration of the 4-carbon oxaloacetate, allows the TCA cycle to continue. Oxidation step generates energy that is transferring energy-rich electrons for NAD+ to form NADH in TCA cycle. Each acetyl group will generate 3 NADH in TCA cycle.

## References
PMID 13152052, PMID 3889909, PMID 3332995, PMID 9421904, PMID 1541275, PMID 9097039, PMID 8202364, PMID 9278503, PMID 16738553, PMID 9352899, PMID 3112144, PMID 8905232, PMID 6376123, PMID 6376124, PMID 6352260, PMID 3002435, PMID 9097040

Pathway: TCA Cycle (Ubiquinol-9) (SMP0001025, PW001009)